# PSMC4
Organism: Homo sapiens
Identifier: P43686
Protein name: 26S proteasome regulatory subunit 6B

Regulation collected from pathway and interaction resources:
1. DYRK2 (Dual specificity tyrosine-phosphorylation-regulated kinase 2) inhibits PSMC4 [PhosphoSite, RLIMS-P, SIGNOR, iPTMnet; PMID 26655835, 29987021, 31754034]
2. Signalling regulators without a cited paper, each inhibits PSMC4: NR1I3, SNCA [Wang]
3. Signalling regulators without a cited paper, each activates PSMC4: RPS6KB1 [Cui2007, Wang]
4. AR (Androgen receptor) regulates transcription of PSMC4 [HTRIdb; PMID 20610535]
5. Small molecules without a cited paper, each acts on PSMC4: 11556711, 25183872, 387447 [CancerDrugsDB]
6. Phosphorylation at Thr25 by DYRK2 [PhosphoSite, RLIMS-P, SIGNOR; PMID 26655835]
7. Binding partners, no direction known: ADRM1 [HINT, Wang; PMID 33961781, 35271311]; EIF1AX [Cui2007, Wang]; EIF3J [Cui2007, Wang]; PAAF1 [HINT, HPRD, IntAct, SPIKE, Wang; PMID 17353931, 33961781, 35271311, 15831487, 17145710]; PSMA1 [Macrophage, Wang; PMID 15653075, 9620878, 9741626]; PSMA2 [HINT, Macrophage, Wang; PMID 27342858, 27428775, 27791164, 28292943, 28541292, 29636472, 30479383, 32783951, 35271311, 35477760, 35858375, 15653075, 9620878, 9741626]; PSMA3 [Macrophage, Wang; PMID 15653075, 9620878, 9741626]; PSMA4 [HINT, Macrophage, Wang; PMID 30479383, 35271311, 15653075, 9620878, 9741626]; PSMA5 [Macrophage, Wang; PMID 15653075, 9620878, 9741626]; PSMA6 [HINT, Macrophage, Wang; PMID 27342858, 27428775, 27791164, 28292943, 28541292, 29636472, 30479383, 32783951, 35271311, 35477760, 35858375, 15653075, 9620878, 9741626]; PSMA7 [Macrophage, Wang; PMID 15653075, 9620878, 9741626]; PSMB1 [Macrophage, Wang; PMID 9620878, 9741626]; PSMB10 [Macrophage, Wang; PMID 15653075]; PSMB2 [HINT, Macrophage, Wang; PMID 35271311, 35858375, 9620878, 9741626]; PSMB3 [Macrophage, Wang; PMID 15653075, 9620878, 9741626]; PSMB4 [Macrophage, Wang; PMID 15653075, 9620878, 9741626]; PSMB5 [Macrophage, Wang; PMID 9620878, 9741626]; PSMB6 [Macrophage, Wang; PMID 15653075, 9620878, 9741626]; PSMB7 [HINT, Macrophage, Wang; PMID 33961781, 35271311, 15653075, 9620878, 9741626]; PSMB8 [Macrophage, Wang; PMID 15653075, 9620878, 9741626]; PSMB9 [Macrophage, Wang; PMID 15653075]; PSMC1 [HINT, IntAct, Macrophage, SPIKE, Wang; PMID 17353931, 19490896, 26496610, 27342858, 27428775, 27791164, 28292943, 28541292, 29636472, 30479383, 32783951, 33961781, 35271311, 35477760, 35858375, 9476896, 17145710]; PSMC2 [HINT, HPRD, IntAct, Macrophage, SPIKE, Wang; PMID 11361004, 17353931, 22901813, 27342858, 27428775, 27791164, 28292943, 28541292, 29636472, 30479383, 32783951, 33961781, 35271311, 35477760, 35858375, 9476896, 16189514]; PSMC3 [HINT, HPRD, IntAct, Lit-BM-17, Macrophage, SPIKE, Wang; PMID 17353931, 27342858, 27428775, 27791164, 28292943, 28541292, 29636472, 30479383, 32783951, 33961781, 35271311, 35477760, 35858375, 8419915, 11463857, 22275368, 26186194, 9476896, 16713569]; PSMC5 [HINT, HPRD, HuRI, IntAct, Lit-BM-17, Macrophage, SPIKE, Wang; PMID 17353931, 19490896, 27342858, 27428775, 27791164, 28292943, 28541292, 28689658, 29636472, 30479383, 32783951, 33961781, 35271311, 35477760, 35858375, 16189514, 29892012, 32296183, 15604093, 22275368, 9476896, 16713569]; PSMC6 [HINT, IntAct, Macrophage, SPIKE, Wang; PMID 19490896, 27342858, 27428775, 27791164, 28292943, 28541292, 28689658, 29636472, 30479383, 32783951, 33961781, 35271311, 35477760, 35858375, 9476896]; PSMD1 [HINT, IntAct, Macrophage, SPIKE, Wang; PMID 17353931, 27428775, 27791164, 28292943, 28541292, 29636472, 30479383, 32783951, 33961781, 35271311, 35477760, 35858375, 9476896, 17145710]; PSMD10 [HINT, HPRD, HuRI, IntAct, Lit-BM-17, SPIKE, Wang; PMID 11779854, 12525503, 17353931, 19490896, 24338975, 28689658, 33961781, 35271311, 16189514, 21988832, 25416956, 32296183, 19412159]; PSMD11 [HINT, IntAct, Macrophage, SPIKE, Wang; PMID 17353931, 27428775, 27791164, 28292943, 28541292, 29636472, 30479383, 32783951, 33961781, 35271311, 35477760, 35858375, 9476896, 17145710]; PSMD12 [HINT, Wang; PMID 27428775, 27791164, 28292943, 28541292, 29636472, 30479383, 32783951, 33961781, 35271311, 35477760, 35858375]
8. Binding partners, no direction known: PSMD13 [HINT, IntAct, Macrophage, SPIKE, Wang; PMID 17353931, 27791164, 29636472, 30479383, 32783951, 33961781, 35271311, 35477760, 9476896, 17145710]; PSMD14 [HINT, Wang; PMID 26496610, 27428775, 27791164, 28292943, 28541292, 29636472, 30479383, 32783951, 33961781, 35271311, 35477760, 35858375]; PSMD2 [HINT, IntAct, Macrophage, SPIKE, Wang; PMID 17353931, 33961781, 35271311, 9476896, 17145710]; PSMD3 [HINT, Macrophage, Wang; PMID 27791164, 28292943, 29636472, 30479383, 32783951, 33961781, 35271311, 35477760, 35858375, 9476896]; PSMD4 [HINT, IntAct, Macrophage, SPIKE, Wang; PMID 16990800, 33961781, 35271311, 9476896]; PSMD5 [HINT, Macrophage, Wang; PMID 19490896, 33961781, 9476896]; PSMD6 [HINT, IntAct, Macrophage, SPIKE, Wang; PMID 17353931, 27428775, 27791164, 28292943, 28541292, 29636472, 30479383, 32783951, 33961781, 35271311, 35477760, 9476896, 17145710]; PSMD7 [HINT, IntAct, Macrophage, SPIKE, Wang; PMID 17353931, 19615732, 27428775, 27791164, 28292943, 28541292, 29636472, 30479383, 32783951, 33961781, 35271311, 35477760, 35858375, 9476896, 17145710]; PSMD8 [HINT, Macrophage, Wang; PMID 27428775, 27791164, 29636472, 30479383, 32783951, 33961781, 35271311, 35477760, 35858375, 9476896]; PSMD9 [HINT, Wang; PMID 33961781, 35271311]; UCHL5 [HINT, Wang; PMID 18922472, 19490896, 19615732, 33961781, 35271311]

Intercellular roles and location: intracellular